Organism: Escherichia coli O157:H7

Sub-pathway: isopentenyl diphosphate from 1-deoxy-D-xylulose 5-phosphate
Step 1 of 6: 1-deoxy-D-xylulose 5-phosphate reductoisomerase, gene dxr (Z0184), UniProt Q8X8Y1, EC 1.1.1.267
  1-deoxy-D-xylulose 5-phosphate + NADPH + H(+) => 2-C-methyl-D-erythritol 4-phosphate + NADP(+) [RHEA:13717]
  Cofactors: Mg(2+), Mn(2+)
  Evidence for the pathway: by sequence model
Step 2 of 6: 2-C-methyl-D-erythritol 4-phosphate cytidylyltransferase, gene ispD (Z4055), UniProt Q8X7Y4, EC 2.7.7.60
  2-C-methyl-D-erythritol 4-phosphate + CTP + H(+) = 4-CDP-2-C-methyl-D-erythritol + diphosphate [RHEA:13429]
  Function: Catalyzes the formation of 4-diphosphocytidyl-2-C-methyl-D-erythritol from CTP and 2-C-methyl-D-erythritol 4-phosphate (MEP).
  Evidence for the pathway: by sequence model
Step 3 of 6: 4-diphosphocytidyl-2-C-methyl-D-erythritol kinase, gene ispE (Z1979), UniProt P62616, EC 2.7.1.148
  4-CDP-2-C-methyl-D-erythritol + ATP = 4-CDP-2-C-methyl-D-erythritol 2-phosphate + ADP + H(+) [RHEA:18437]
  Function: Catalyzes the phosphorylation of the position 2 hydroxy group of 4-diphosphocytidyl-2C-methyl-D-erythritol.
  Evidence for the pathway: by sequence model
Step 4 of 6: 2-C-methyl-D-erythritol 2,4-cyclodiphosphate synthase, gene ispF (Z4054), UniProt P62618, EC 4.6.1.12
  4-CDP-2-C-methyl-D-erythritol 2-phosphate = 2-C-methyl-D-erythritol 2,4-cyclic diphosphate + CMP [RHEA:23864]
  Cofactors: a divalent metal cation
  Function: Involved in the biosynthesis of isopentenyl diphosphate (IPP) and dimethylallyl diphosphate (DMAPP), two major building blocks of isoprenoid compounds. Catalyzes the conversion of 4-diphosphocytidyl-2-C-methyl-D-erythritol 2-phosphate (CDP-ME2P) to 2-C-methyl-D-erythritol 2,4-cyclodiphosphate (ME-CPP) with a corresponding release of cytidine 5-monophosphate (CMP).
  Evidence for the pathway: by sequence model
Step 5 of 6: 4-hydroxy-3-methylbut-2-en-1-yl diphosphate synthase (flavodoxin), gene ispG (Z3778), UniProt P62622, EC 1.17.7.3
  (2E)-4-hydroxy-3-methylbut-2-enyl diphosphate + oxidized [flavodoxin] + H2O + 2 H(+) = 2-C-methyl-D-erythritol 2,4-cyclic diphosphate + reduced [flavodoxin] [RHEA:43604]
  Cofactors: [4Fe-4S] cluster
  Evidence for the pathway: by sequence model
Step 6 of 6: 4-hydroxy-3-methylbut-2-enyl diphosphate reductase, gene ispH (Z0034), UniProt P62625, EC 1.17.7.4
  isopentenyl diphosphate + 2 oxidized [2Fe-2S]-[ferredoxin] + H2O = (2E)-4-hydroxy-3-methylbut-2-enyl diphosphate + 2 reduced [2Fe-2S]-[ferredoxin] + 2 H(+) [RHEA:24488]
  dimethylallyl diphosphate + 2 oxidized [2Fe-2S]-[ferredoxin] + H2O = (2E)-4-hydroxy-3-methylbut-2-enyl diphosphate + 2 reduced [2Fe-2S]-[ferredoxin] + 2 H(+) [RHEA:24825]
  Cofactors: [4Fe-4S] cluster
  Evidence for the pathway: by sequence model

Pathway: isopentenyl diphosphate biosynthesis via DXP pathway (isoprenoid biosynthesis) in Escherichia coli O157:H7.
